Regulon: HutC regulon
Organism: Shewanella putrefaciens CN-32
Source: RegPrecise 3
Regulator type: Transcription factor
Regulation mode: repressor
Size: 4 genes in 2 operons
Method: comparative genomics reconstruction; positions are relative to the first gene's start codon
Biological process: Histidine utilization
Effector: cis-Urocanic acid
Regulator family: GntR/Others
Regulator locus tag: Sputcn32_0078
Regulog: HutC - Shewanellaceae

Regulated operons:
Operon hutI
  Sites: TAGCTTGTATATACAAGTAA at -96 (score 6.5); ATACAAGTAAATACAAGCCA at -86 (score 4.4)
  hutI (Sputcn32_0077): Imidazolonepropionase (EC 3.5.2.7)
Operon hutC-hutU-hutH
  Sites: TGGCTTGTATTTACTTGTAT at -168 (score 5.5); TTACTTGTATATACAAGCTA at -158 (score 6.1)
  hutC (Sputcn32_0078): Histidine utilization repressor, GntR family
  hutU (Sputcn32_0079): Urocanate hydratase (EC 4.2.1.49)
  hutH (Sputcn32_0080): Histidine ammonia-lyase (EC 4.3.1.3)
